Cinnamoyl-CoAs (cpd26724) in ModelSEED biochemistry

formula C30H38N7O17P3S, charge -4, mass 897.0; SMILES CC(C)(COP(=O)([O-])OP(=O)([O-])OC[C@H]1O[C@@H](n2cnc3c(N)ncnc32)[C@H](O)[C@@H]1OP(=O)([O-])[O-])[C@@H](O)C(=O)NCCC(=O)NCCSC(=O)C=Cc1ccccc1; InChIKey JVNVHNHITFVWIX-FUEUKBNZSA-J

MetaCyc Cinnamoyl-CoAs

Formed in:
- 3-phenylpropionyl-CoA <=> 2 H+ + Cinnamoyl-CoAs (rxn20689)
- Acceptor + 3-phenylpropionyl-CoA <=> Cinnamoyl-CoAs + Donor-H2 (rxn44817)
Consumed in:
- H2O + Cinnamoyl-CoAs <=> Hydroxycinnamoyl-CoA (rxn20690)